MNXR105294: Isoleucine biosynthesi step i

Reaction: Hydroxy ethyl Thiamin diphosphate + 2-oxobutanoate = thiamine diphosphate + (S)-2-ethyl-2-hydroxy-3-oxobutanoate
Not balanced or not checked.
Compounds:
- Hydroxy ethyl Thiamin diphosphate (MNXM148281; biggM:hethmpp)
- 2-oxobutanoate (MNXM159; chebi:16763), C4H5O3, charge -1, SMILES CCC(=O)C(=O)[O-]
- thiamine diphosphate (MNXM256; chebi:58937), C12H16N4O7P2S, charge -2, SMILES CC1=NC(N)=C(C[N+]2=CSC(CCOP(=O)([O-])OP(=O)([O-])[O-])=C2C)C=N1
- (S)-2-ethyl-2-hydroxy-3-oxobutanoate (MNXM726902; chebi:49256), C6H9O4, charge -1, SMILES CC[C@](O)(C(C)=O)C(=O)[O-]

The same reaction in each source database:
- BiGG ilvg (Isoleucine biosynthesi step i): (S)-2-Aceto-2-hydroxybutanoate + Thiamine diphosphate = 2-Oxobutanoate + Hydroxy ethyl Thiamin diphosphate
